# 16(R)-HETE
KEGG compound C14778
Also called: (5Z,8Z,11Z,14Z)-(16R)-16-Hydroxyeicosa-5,8,11,14-tetraenoic acid; (5Z,8Z,11Z,14Z)-(16R)-16-Hydroxyicosa-5,8,11,14-tetraenoic acid

Properties:
  Formula: C20H32O3
  Exact mass: 320.2351
  Mol weight: 320.47

Reactions:
  Arachidonate + Oxygen + NADPH + H+ <=> 16(R)-HETE + NADP+ + H2O (R07054, EC 1.14.14.1)

Pathways:
  Arachidonic acid metabolism (map00590)

Classification:
  Lipids > FA  Fatty acyls > FA03 Eicosanoids > FA0306 Hydroxy/hydroperoxyeicosatetraenoic acids

Cross-references:
  PubChem: 17395776
  ChEBI: 34162
  LIPIDMAPS: LMFA03060069
  NIKKAJI: J1.367.106K
